ArsR - Staphylococcaceae
Staphylococcaceae, RegPrecise 3

Biological process: Arsenic resistance
Effector: Arsenate; Arsenite
Regulator family: ArsR
Regulator type: Transcription factor
Regulation mode: repressor
Genomes: Staphylococcus aureus subsp. aureus N315 (5 genes); Staphylococcus epidermidis ATCC 12228 (8 genes); Staphylococcus haemolyticus JCSC1435 (12 genes); Staphylococcus saprophyticus subsp. saprophyticus ATCC 15305 (11 genes); Macrococcus caseolyticus JCSC5402 (3 genes); Staphylococcus capitis SK14 (3 genes)
Most common sites: TATATAGATGATAATCTATAAT, AATATAGACATTCATCTATATA, TATATAGATGATAATCTATTTA, AACATAGACAATAATCTATATA, TATATAGATGTTAATCTATTTA, ATTATAGACTAACATCTATATA

Regulated gene orthologs, most conserved first:
- arsR (arsenical resistance operon repressor): 6 of 6 genomes (SA1591, SE0136, SH0103, SSP2384, MCCL_1484, STACA0001_1318)
- arsB (arsenic efflux pump protein): 6 of 6 genomes (SA1592, SE0135, SH0102, SSP2383, MCCL_1485, STACA0001_1319)
- arsC (arsenate reductase): 6 of 6 genomes (SAP018, SE0134, SH0101, SSPP114, MCCL_1486, STACA0001_1320)
- arsR3 (arsenical resistance operon repressor-like protein): 3 of 6 genomes (SE0139, SH0114, SSPP121)
- SE0140 (putative permease): 3 of 6 genomes (SE0140, SH0115, SSPP122)
- arsD (arsenical resistance operon trans-acting ArsD): 3 of 6 genomes (SE0138, SH0112, SSPP119)
- arsA (arsenite-transporting ATPase): 3 of 6 genomes (SE0137, SH0111, SSPP118)
- SE0141 (hypothetical protein): 2 of 6 genomes (SE0141, SH0116)
- SH0113 (hypothetical protein): 2 of 6 genomes (SH0113, SSPP120)
- SSPP117 (putative dehydrogenase): 1 of 6 genomes (SSPP117)
